Curated chemical-gene interactions, Comparative Toxicogenomics Database
Organism: Ovis aries

The compound binds to protein:
- PGR (PMID 16507850)

Compound: Mometasone Furoate (MeSH D000068656)
